NUB1: pathway-derived functional interactions
Reactome functional interaction network. Organism: Homo sapiens.

NUB1 is functionally linked, without direction, to [same complex, shared input] ADRM1, NEDD8, PSMA1, PSMA2, PSMA3, PSMA4, PSMA5, PSMA6, PSMA7, PSMB1, PSMB2, PSMB3, PSMB4, PSMB5, PSMB6, PSMB7, PSMC1, PSMC2, PSMC3, PSMC4, PSMC5, PSMC6, PSMD1, PSMD11, PSMD12, PSMD13, PSMD14, PSMD2, PSMD3, PSMD6, PSMD7, PSMD8, SEM1, UBD.